# IL1B
Type: protein
Organism: Homo sapiens
Identifier: P01584
Protein name: Interleukin-1 beta

Targets:
- IL1B up-regulates Immune_response (phenotype) (indirect). PMID 32283152
- IL1B up-regulates the activity of STAT3 (indirect). PMID 32454942
- IL1B down-regulates the activity of LPL (indirect). PMID 1572904
- IL1B up-regulates the activity of IL1R1 by binding. PMID 24166242
- IL1B up-regulates IL1R1 by binding. PMID 9625767
- IL1B up-regulates IL1RAP by binding. PMID 9820540
- IL1B down-regulates IL1R2 by binding. PMID 8332913
- IL1B increases the expression of CTSK by transcriptional regulation (indirect). PMID 11920402
- IL1B increases the expression of GCH1 by transcriptional regulation (indirect). PMID 10435048
- IL1B increases the expression of IL6 by transcriptional regulation (indirect). PMID 32446778
- IL1B increases the expression of ITGA2 by transcriptional regulation (indirect). PMID 1744142
- IL1B increases the expression of MC1R by transcriptional regulation (indirect). PMID 9767234
- IL1B increases the expression of SERPINA3 by transcriptional regulation (indirect). PMID 11027208
- IL1B represses the expression of DIO (protein family) by transcriptional regulation (indirect). PMID 9397972
- IL1B represses the expression of DIO1 by transcriptional regulation (indirect). PMID 9397972
- IL1B represses the expression of ENPP1 by transcriptional regulation (indirect). PMID 7479785
- IL1B represses the expression of GDF5 by transcriptional regulation (indirect). PMID 19818765
- IL1B represses the expression of ITGA3 by transcriptional regulation (indirect). PMID 1744142
- IL1B represses the expression of KRT1 by transcriptional regulation (indirect). PMID 17982242
- IL1B represses the expression of SCNN1A by transcriptional regulation (indirect). PMID 15755725